Organism: Homo sapiens
EC: 1.1.99.1
Location: Mitochondrion (Potential)
General function: Involved in oxidoreductase activity, acting on CH-OH group of donors
Domains: GMC_oxred_C (PF05199), GMC_oxred_N (PF00732)

Reactions:
Choline + acceptor = Betaine aldehyde + reduced acceptor (experimental data)
Choline + Acceptor = Betaine aldehyde + Reduced acceptor (experimental data; R01025)

Pathways:
betaine biosynthesis via choline pathway; Cystathionine Beta-Synthase Deficiency (SMP00177); Glycine N-methyltransferase Deficiency (SMP00222); Glycine, serine and threonine metabolism (map00260); Glycine, serine and threonine metabolism (map00260); Homocystinuria-megaloblastic anemia due to defect in cobalamin metabolism, cblG complementation type (SMP00570); Hypermethioninemia (SMP00341); Methionine Adenosyltransferase Deficiency (SMP00221); Methionine Metabolism (SMP00033); Methylenetetrahydrofolate Reductase Deficiency (MTHFRD) (SMP00340); S-Adenosylhomocysteine (SAH) Hydrolase Deficiency (SMP00214); Sarcosine Oncometabolite Pathway (SMP02313)

Associated metabolites:
Choline; Betaine aldehyde; Betaine; FAD; Spermine; Spermidine; Norspermidine; N1-Acetylspermine; Putrescine

Gene Ontology:
Biological process: glycine betaine biosynthetic process from choline
Cellular component: mitochondrial inner membrane
Function: catalytic activity; binding; nucleoside binding; purine nucleoside binding; adenyl nucleotide binding; oxidoreductase activity; fad or fadh2 binding; oxidoreductase activity, acting on ch-oh group of donors
Molecular function: choline dehydrogenase activity; flavin adenine dinucleotide binding
Process: metabolic process; small molecule metabolic process; alcohol metabolic process

References:
PMID 15489334, PMID 16641997

Protein: Choline dehydrogenase, mitochondrial (gene CHDH, UniProt Q8NE62, HMDBP00201, locus 3p21.1); also called CDH, CHD